Kinetic measurements of one enzymatic reaction
Homo sapiens: glutathione transferase (EC 2.5.1.18), GSTA1 (P08263). Source: Structural basis for catalytic differences between alpha class human glutathione transferases hGSTA1-1 and hGSTA2-2 for glutathione conjugation of environmental carcinogen benzo[a]pyrene-7,8-diol-9,10-epoxide (PMID 15274625).
  - forward direction; recombinant; pH 7.5, 37 °C; Vmax 9.833e-07 ± 1.333e-07 mol s^-1 g^-1, kcat/Km((+)-anti-BPDE) 1100 ± 220 M^-1 s^-1, Km((+)-anti-BPDE) 4.7e-05 ± 1.6e-05 M, concentration(Reduced glutathione) 0.002 M, concentration(unknown compound) 0.02 mg/ml, kcat 0.05 ± 0.007 s^-1, concentration((+)-anti-BPDE) 1e-05 to 0.00012 M
Homo sapiens: glutathione transferase (EC 2.5.1.18), GSTA2 (P09210). Source: Structural basis for catalytic differences between alpha class human glutathione transferases hGSTA1-1 and hGSTA2-2 for glutathione conjugation of environmental carcinogen benzo[a]pyrene-7,8-diol-9,10-epoxide (PMID 15274625).
  - forward direction; recombinant; pH 7.5, 37 °C; concentration(unknown compound) 0.04 mg/ml, Km((+)-anti-BPDE) 9.8e-05 ± 3e-05 M, kcat/Km((+)-anti-BPDE) 200 ± 30 M^-1 s^-1, concentration(Reduced glutathione) 0.002 M, kcat 0.02 ± 0.003 s^-1, Vmax 3.833e-07 ± 6.667e-08 mol s^-1 g^-1, concentration((+)-anti-BPDE) 1e-05 to 0.00012 M
  - forward direction

Reaction: Reduced glutathione + (+)-anti-BPDE <-> Glutathione conjugate of (+)-anti-BPDE (SABIO-RK)